Possible Homo sapiens genes, matched automatically to the figure's text: TRADD, TRAF2, FADD, BID, BAX

Caption: TNF-α signaling in hepatocytes. After TNF-α binding to TNFR1, TRADD, TRAF2, and RIP1 are assembled at the cytosolic domain of TNFR1 to form complex 1 (top center). Complex 1 subsequently initiates two branches of the trinomial death signaling cascade via the phosphorylation of JNK (pathway A) as well as the accumulation of ceramide and the subsequent increase in GGD3 synthesis (pathway B). Both routes increase mitochondrial O2•− formation (bottom panel), although the exact mechanism of JNK-mediated O2•− formation remains elusive (dashed line). The formation of derivative ROS/RNS from O2•− and corollary activation of cytochrome c peroxidase activity subsequently leads to the dissociation of cytochrome c from the IMM (bottom panel), a prerequisite for apoptosis. In addition, sustained JNK-dependent ROS/RNS formation leads to MPT and necrosis. Simultaneously, complex 1 triggers survival signaling via activation of the IKK complex (pathway D, top right), which phosphorylates IκB-α. This enables the dissociation of IκB-α from NF-κB and its translocation to the nucleus to initiate the transcription of anti-apoptotic and antioxidative genes. At a later time point, TRADD and RIP1 dissociate from complex 1 and associate with FADD, procaspase 8, and RIP3 to form complex 2 (upper left corner). Complex 2 mediates the third branch of the death signaling cascade (pathway C) by activating caspase 8, which subsequently truncates Bid into tBid. Thereafter, tBid induces permeabilization of the OMM via the accumulation of Bax and Bak, which enables the release of cytochrome c into the cytosol (bottom panel and top left) and consequent induction of apoptosis. When caspase 8 is inhibited as a result of oxidation, the RIP1/RIP3 complex (top left) fuels mitochondrial ROS/RNS production via upregulation of the TCA cycle and inhibition of the ANT in the IMM (bottom panel), which eventually leads to MPT and necrosis. ANT, adenine nucleotide translocator; FADD, Fas-associated protein with death domain; GGD3, ganglioside GD3; IKK, IκB kinase; IMM, inner mitochondrial membrane; IκB-α, nuclear factor of κ light polypeptide gene enhancer in B cells inhibitor α; JNK, c-Jun N-terminal kinase; MPT, mitochondrial permeability transition; NF-κB, nuclear factor κ-light-chain-enhancer of activated B cells; OMM, outer mitochondrial membrane; RIP1/3, receptor-interacting kinase 1/3; TCA, tricarboxylic acid; TNF-α, tumor necrosis factor α; TNFR1, TNF-α receptor-1; TRAF2, TNF-α receptor-associated factor 2. To see this illustration in color, the reader is referred to the web version of this article at www.liebertpub.com/ars
Paper: Reactive Oxygen and Nitrogen Species in Steatotic Hepatocytes: A Molecular Perspective on the Pathophysiology of Ischemia-Reperfusion Injury in the Fatty Liver. Megan J. Reiniers, et al. Antioxid Redox Signal. 2014 Sep 1;21(7):1119-1142. PMC4123468, FIG. 7.
Pathway figure: Reactive Oxygen and Nitrogen Species in Steatotic Hepatocytes: A Molecular Perspective on the Pathophysiology of Ischemia-Reperfusion Injury in the Fatty Liver
